IST2, Ist2p (Saccharomyces cerevisiae S288c)

Lipid-related gene in the LIPID MAPS Proteome Database (LMP006848). Gene ID 852382. UniProt P38250.

Synonyms: -
Function: May be involved in ion homeostasis together with BTN1 or BTN2
Function: May be involved in ion homeostasis together with BTN1 or BTN2. {ECO:0000269 PubMed:15701790}.
Subcellular Location: Cell membrane {ECO:0000269 PubMed:11030653, ECO:0000269 PubMed:15701790}; Multi-pass membrane protein {ECO:0000269 PubMed:11030653, ECO:0000269 PubMed:15701790}. Note=Correct localization requires BTN2. Localizes to the mother cell in small budded cells and to the bud in medium and large budded cells. Transported to the bud tip by an actomyosin based process. Compartmentalization maintained by a septin mediated membrane diffusion barrier at the mother-bud neck.
Subcellular Location: Cell membrane {ECO:0000269 PubMed:11030653, ECO:0000269 PubMed:15701790}; Multi-pass membrane protein . Note=Correct localization requires BTN2. Localizes to the mother cell in small budded cells and to the bud in medium and large budded cells. Transported to the bud tip by an actomyosin based process. Compartmentalization maintained by a septin mediated membrane diffusion barrier at the mother-bud neck.
Subunit: Interacts with BTN2
Subunit: Interacts with BTN2. {ECO:0000269 PubMed:15701790}.
Reactome pathways: Ion channel transport; Stimuli-sensing channels; Transmembrane transport of small molecules
GO function: lipid binding (IDA)
GO process: endoplasmic reticulum membrane organization (IGI); protein localization to plasma membrane (IMP); regulation of phosphatidylinositol dephosphorylation (IGI)
GO component: cellular bud membrane (IDA); cortical endoplasmic reticulum (IDA); integral component of membrane (IEA); plasma membrane (IDA)
Domains: Anoctamin